A KEGG ortholog group

Functional classification:
* KEGG Orthology (KO) > Brite Hierarchies > Protein families: genetic information processing > Transcription factors
* Transcription factors > Prokaryotic type > Helix-turn-helix > GntR family

This ortholog is GntR family transcriptional regulator, vanillate catabolism transcriptional regulator.
KEGG ortholog K11475
Symbol: vanR

Genes in model organisms:
* Pseudomonas aeruginosa PAO1: PA4906

Cross-references:
* COG: COG1802

References:
* Segura A et al. Genetic analysis of a chromosomal region containing vanA and vanB, genes required for conversion of either ferulate or vanillate to protocatechuate in Acinetobacter. J Bacteriol 181:3494-504 (1999) doi:10.1128/JB.181.11.3494-3504.1999
* Nishimura M et al. Molecular cloning of streptomyces genes encoding vanillate demethylase. Biosci Biotechnol Biochem 70:2316-9 (2006) doi:10.1271/bbb.60180
